(S)-2-hydroxyglutarate(in) + (S)-malate(out) = (S)-2-hydroxyglutarate(out) + (S)-malate(in)
Rhea reaction RHEA:79543

Left side:
- (S)-2-hydroxyglutarate [(S)-2-hydroxyglutarate(2−)] (inside): CHEBI:16782; formula C5H6O5, charge -2; SMILES O=C([O-])CC[C@H](O)C(=O)[O-]
- (S)-malate [(S)-malate(2−)] (outside): CHEBI:15589; formula C4H4O5, charge -2; SMILES O=C([O-])C[C@H](O)C(=O)[O-]
Right side:
- (S)-2-hydroxyglutarate [(S)-2-hydroxyglutarate(2−)] (outside): CHEBI:16782; formula C5H6O5, charge -2; SMILES O=C([O-])CC[C@H](O)C(=O)[O-]
- (S)-malate [(S)-malate(2−)] (inside): CHEBI:15589; formula C4H4O5, charge -2; SMILES O=C([O-])C[C@H](O)C(=O)[O-]
Reaction SMILES (left to right): O=C([O-])CC[C@H](O)C(=O)[O-].O=C([O-])C[C@H](O)C(=O)[O-]>>O=C([O-])CC[C@H](O)C(=O)[O-].O=C([O-])C[C@H](O)C(=O)[O-]
Status: approved, transport across a membrane, chemically balanced.

Literature: PMID:10441129
